# galactan degradation locus of Leuconostoc gelidum (PUL0007)

Experimentally studied polysaccharide utilization locus (dbCAN-PUL).
Substrate: galactan
Direction: degradation
Organism: Leuconostoc gelidum
Genome: LN890332.1, 5399-15957
Loci: LEKG_1953-LEKG_1960
Evidence: sequence homology analysis
PMID: 27274361
CAZyme families: GH42,GH53
Paper: Complete genome sequence of Leuconostoc gelidum subsp. gasicomitatum KG16-1, isolated from vacuum-packaged vegetable sausages. 27274361, Stand Genomic Sci. 2016 Jun 7;11:40. doi: 10.1186/s40793-016-0164-8. eCollection 2016.

Leuconostoc gelidum subsp. gasicomitatum is a predominant lactic acid bacterium (LAB) in spoilage microbial communities of different kinds of modified-atmosphere packaged (MAP) food products. So far, only one genome sequence of a poultry-originating type strain of this bacterium (LMG 18811(T)) has been available. In the current study, we present the completely sequenced and functionally annotated genome of strain KG16-1 isolated from a vegetable-based product. In addition, six other vegetable-associated strains were sequenced to study possible "niche" specificity suggested by recent multilocus sequence typing. The genome of strain KG16-1 consisted of one circular chromosome and three plasmids, which together contained 2,035 CDSs. The chromosome carried at least three prophage regions and one of the plasmids encoded a galactan degradation cluster, which might provide a survival advantage in plant-related environments. The genome comparison with LMG 18811(T) and six other vegetable strains suggests no major differences between the meat- and vegetable-associated strains that would explain their "niche" specificity. Finally, the comparison with the genomes of other leuconostocs highlights the distribution of functionally interesting genes across the L. gelidum strains and the genus Leuconostoc.

Genes in order:

LEKG_1953, 1-129 (-): signal transduction protein, HTH_7
LEKG_1954 (galK2), 229-1419 (-): Galactokinase GalK2
LEKG_1955 (galE2), 1442-2446 (-): UDP-glucose 4-epimerase
LEKG_1956 (galT2), 2453-3961 (-): Galactose-1-phosphate uridylyltransferase GalT2
LEKG_1957 (ganB), 4087-5325 (-): CAZyme, GH53
LEKG_1958 (lacS2), 5347-7266 (-): transporter, TC 2.A.2.2.2
LEKG_1959 (ganA), 7282-9333 (-): CAZyme, GH42
LEKG_1960 (ganR), 9546-10559 (+): transcription factor, LacI,DBD-SUPERFAMILY + 0044558